EC 1.4.99.6: D-arginine dehydrogenase (BRENDA) (part 2 of 2)

kcat/KM:
- 0.00075 mM-1 s-1 for D-threonine (pH 8.7, 25°C); Pseudomonas aeruginosa [Ouedraogo 2017b]
- 0.0038 mM-1 s-1 for D-serine (pH 8.7, 25°C); Pseudomonas aeruginosa [Ouedraogo 2017b]
- 0.014 mM-1 s-1 for D-arginine (mutant S45A, pH 5.5, 25°C); Pseudomonas aeruginosa [Ouedraogo 2017a]
- 0.016 mM-1 s-1 for D-asparagine (pH 8.7, 25°C); Pseudomonas aeruginosa [Ouedraogo 2017b]
- 0.033 mM-1 s-1 for D-leucine (wild-type, pH 6.0, 25°C); Pseudomonas aeruginosa [Ball 2015]
- 0.041 mM-1 s-1 for D-alanine (pH 8.7, 25°C); Pseudomonas aeruginosa [Ouedraogo 2017b]
- 0.047 mM-1 s-1 for D-valine (pH 8.7, 25°C); Pseudomonas aeruginosa [Ouedraogo 2017b]
- 0.186 mM-1 s-1 for D-glutamine (pH 8.7, 25°C); Pseudomonas aeruginosa [Ouedraogo 2017b]
- 0.195 mM-1 s-1 for D-isoleucine (pH 8.7, 25°C); Pseudomonas aeruginosa [Ouedraogo 2017b]
- 0.236 mM-1 s-1 for D-arginine (pH 8.7, 37°C); Pseudomonas aeruginosa [He 2011]
- 0.245 mM-1 s-1 for D-tryptophan (pH 8.7, 25°C); Pseudomonas aeruginosa [Ouedraogo 2017b]
- 0.259 mM-1 s-1 for D-valine (pH 8.7, 37°C); Pseudomonas aeruginosa [He 2011]
- 0.275 mM-1 s-1 for D-threonine (pH 8.7, 37°C); Pseudomonas aeruginosa [He 2011]
- 0.42 mM-1 s-1 for D-proline (pH 8.7, 25°C); Pseudomonas aeruginosa [Ouedraogo 2017b]
- 0.485 mM-1 s-1 for D-serine (pH 8.7, 37°C); Pseudomonas aeruginosa [He 2011]
- 0.515 mM-1 s-1 for D-leucine (pH 8.7, 25°C); Pseudomonas aeruginosa [Fu 2010, Ouedraogo 2017b]
- 0.533 mM-1 s-1 for D-proline (pH 8.7, 37°C); Pseudomonas aeruginosa [He 2011]
- 0.59 mM-1 s-1 for D-arginine (mutant A46G, pH 6.5, 25°C); Pseudomonas aeruginosa [Ouedraogo 2017a]
- 0.618 mM-1 s-1 for D-tyrosine (pH 8.7, 37°C); Pseudomonas aeruginosa [He 2011]
- 1 mM-1 s-1 for D-histidine; Pseudomonas aeruginosa [Li 2009a]
- 1.03 mM-1 s-1 for D-phenylalanine (pH 8.7, 37°C); Pseudomonas aeruginosa [He 2011]
- 1.04 mM-1 s-1 for D-histidine (pH 8.7, 37°C); Pseudomonas aeruginosa [He 2011]
- 1.61 mM-1 s-1 for D-alanine (pH 8.7, 37°C); Pseudomonas aeruginosa [He 2011]
- 1100 mM-1 s-1 for D-arginine (mutant H48F, pH-independent limiting value at high pH, pH not specified in the publication, temperature not specified in the publication); Pseudomonas aeruginosa [Ball 2015]
- 12 mM-1 s-1 for D-leucine (wild-type, pH 10.0, 25°C); Pseudomonas aeruginosa [Ball 2015]
- 1200 mM-1 s-1 for D-arginine (mutant Y53F, pH 8.7, 25°C); Pseudomonas aeruginosa [Gannavaram 2014]
- 14.8 mM-1 s-1 for D-methionine (pH 8.7, 25°C); Pseudomonas aeruginosa [Fu 2010, Ouedraogo 2017b]
- 140 mM-1 s-1 for D-arginine (wild-type, pH-independent limiting value at high pH, pH not specified in the publication, 6°C); Pseudomonas aeruginosa [Ball 2015]
- 150 mM-1 s-1 for D-arginine; Pseudomonas aeruginosa [Li 2009a]
- 150 mM-1 s-1 for D-arginine (mutant E87L, pH-independent limiting value at high pH, pH not specified in the publication, temperature not specified in the publication); Pseudomonas aeruginosa [Ball 2015]
- 180 mM-1 s-1 for 2-oxo-4-methylvaleric acid (at pH 10.5 and 50°C); Ureibacillus thermosphaericus [Akita 2014]
- 2600 mM-1 s-1 for D-arginine (wild-type, pH-independent limiting value at high pH, pH not specified in the publication, temperature not specified in the publication); Pseudomonas aeruginosa [Ball 2015]
- 27.6 mM-1 s-1 for D-tyrosine (pH 8.7, 25°C); Pseudomonas aeruginosa [Fu 2010, Ouedraogo 2017b]
- 270 mM-1 s-1 for D-arginine (mutant S45A, pH 10.0, 25°C); Pseudomonas aeruginosa [Ouedraogo 2017a]
- 3.14 mM-1 s-1 for D-histidine (pH 8.7, 25°C); Pseudomonas aeruginosa [Fu 2010, Ouedraogo 2017b]
- 340 mM-1 s-1 for D-arginine (mutant A46G, pH 10.0, 25°C); Pseudomonas aeruginosa [Ouedraogo 2017a]
- 3400 mM-1 s-1 for D-arginine (mutant Y249F, pH 8.7, 25°C); Pseudomonas aeruginosa [Gannavaram 2014]
- 3400 mM-1 s-1 for D-arginine (pH 8.7, 25°C); Pseudomonas aeruginosa [Fu 2010, Yuan 2010, Ouedraogo 2017b]
- 36 mM-1 s-1 for D-methionine (wild-type, pH-independent limiting value at high pH, pH not specified in the publication, temperature not specified in the publication); Pseudomonas aeruginosa [Ball 2015]
- 4 mM-1 s-1 for D-histidine (pH 8.7, 25°C); Pseudomonas aeruginosa [Yuan 2010]
- 4.2 mM-1 s-1 for D-ornithine; Pseudomonas aeruginosa [Li 2009a]
- 4.7 mM-1 s-1 for D-phenylalanine; Pseudomonas aeruginosa [Li 2009a]
- 4.8 mM-1 s-1 for D-methionine; Pseudomonas aeruginosa [Li 2009a]
- 48 mM-1 s-1 for D-Lysine; Pseudomonas aeruginosa [Li 2009a]
- 530 mM-1 s-1 for D-Lysine (pH 8.7, 25°C); Pseudomonas aeruginosa [Fu 2010, Ouedraogo 2017b]
- 580 mM-1 s-1 for D-Lysine (wild-type, pH-independent limiting value at high pH, pH not specified in the publication, temperature not specified in the publication); Pseudomonas aeruginosa [Ball 2015]
- 6.9 mM-1 s-1 for D-phenylalanine (pH 8.7, 25°C); Pseudomonas aeruginosa [Fu 2010, Ouedraogo 2017b]
- 9.1 mM-1 s-1 for D-tyrosine; Pseudomonas aeruginosa [Li 2009a]

Specific activity:
- 0.05 µmol/min/mg (purified enzyme, with 20 mM D-Asp as the substrate, in 50 mM sodium-phosphate buffer (pH 8.0), at 37°C); Helicobacter pylori [Tanigawa 2010]
- 0.05 µmol/min/mg (purified enzyme, with 20 mM D-Met as the substrate, in 50 mM sodium-phosphate buffer (pH 8.0), at 37°C); Helicobacter pylori [Tanigawa 2010]
- 0.05 µmol/min/mg (purified enzyme, with 20 mM D-Val as the substrate, in 50 mM sodium-phosphate buffer (pH 8.0), at 37°C); Helicobacter pylori [Tanigawa 2010]
- 0.06 µmol/min/mg (purified enzyme, with 20 mM D-Glu as the substrate, in 50 mM sodium-phosphate buffer (pH 8.0), at 37°C); Helicobacter pylori [Tanigawa 2010]
- 0.113 µmol/min/mg (methylene blue specific enzyme); Pseudomonas fluorescens [Tsukada 1971]
- 0.12 µmol/min/mg (purified enzyme, with 20 mM L-Ala as the substrate, in 50 mM sodium-phosphate buffer (pH 8.0), at 37°C); Helicobacter pylori [Tanigawa 2010]
- 0.213 µmol/min/mg (2,6-dichlorophenolindophenol specific enzyme); Pseudomonas fluorescens [Tsukada 1971]
- 0.22 µmol/min/mg (purified enzyme, with 20 mM L-Pro as the substrate, in 50 mM sodium-phosphate buffer (pH 8.0), at 37°C); Helicobacter pylori [Tanigawa 2010]
- 0.42 µmol/min/mg (using D-serine as a substrate); Helicobacter pylori NCTC 11637 = CCUG 17874 = ATCC 43504 [Ye 2009]
- 0.46 µmol/min/mg (cell-free extract, with 20 mM D-Pro as the substrate, in 50 mM sodium-phosphate buffer (pH 8.0), at 37°C); Helicobacter pylori [Tanigawa 2010]
- 1.25 µmol/min/mg (purified enzyme, with 20 mM D-Ser as the substrate, in 50 mM sodium-phosphate buffer (pH 8.0), at 37°C); Helicobacter pylori [Tanigawa 2010]
- 1.25 µmol/min/mg (using D-phenylalanine as a substrate); Helicobacter pylori NCTC 11637 = CCUG 17874 = ATCC 43504 [Ye 2009]
- 2.29 µmol/min/mg (purified enzyme, with 20 mM D-Ala as the substrate, in 50 mM sodium-phosphate buffer (pH 8.0), at 37°C); Helicobacter pylori [Tanigawa 2010]
- 2.29 µmol/min/mg (using D-alanine as a substrate); Helicobacter pylori NCTC 11637 = CCUG 17874 = ATCC 43504 [Ye 2009]
- 6.22 µmol/min/mg (purified enzyme, with 20 mM D-Pro as the substrate, in 50 mM sodium-phosphate buffer (pH 8.0), at 37°C); Helicobacter pylori [Tanigawa 2010]
- 6.22 µmol/min/mg (using D-proline as a substrate); Helicobacter pylori NCTC 11637 = CCUG 17874 = ATCC 43504 [Ye 2009]

Function:
- malfunction (utilization of L-Ala, L-Trp, D-Ala, D-His, D-Phe, D-Ser, D-Thr, and D-Val as sole nitrogen sources is abolished in the dadA mutant); Pseudomonas aeruginosa [He 2011]
- metabolism (D-amino acid dehydrogenase activity of broad substrate specificity); Pseudomonas aeruginosa [He 2011]
- metabolism (DADH catalyzes an asynchronous CH and NH bond cleavage via a hydride transfer mechanism. The enzyme follows a ping-pong bibi mechanism. The shape and flexibility of loop L1 in the active site of DADH are important for substrate capture and broad substrate specificity); Pseudomonas aeruginosa [Ouedraogo 2017b]
- physiological function (D-to-L inversion in D-arginine metabolism requires both D-arginine dehydrogenase DauA and NAD(P)H-dependent anabolic L-arginine dehydrogenase DauB. DauA catalyzes oxidative deamination of D-arginine into 2-oxoarginine and ammonia, and DauB is able to use 2-ketoarginine and ammonia as substrates and convert them into L-arginine in the presence of NADPH or NADH. DauA and DauB are coupled catabolic and anabolic dehydrogenases that enable D-arginine utilization through L-arginine catabolic pathways); Pseudomonas aeruginosa [Li 2009b]
- physiological function (involved in catabolism of several D-amino acids); Pseudomonas aeruginosa [He 2011]
- physiological function (proteins from the Rid2 and Rid3 subfamilies deaminate iminoarginine, generated in situ by D-arginine dehydrogenase DauA. DauA uses either a Rid protein or solvent water to generate a ketoacid. Rid proteins compete with semicarbazide for the iminoarginine product of the first reaction step); Pseudomonas aeruginosa [Hodge-Hanson 2017]
- physiological function (the enzyme is highly expressed by Pseudomonas aeruginosa within the cystic fibrosis lung, and it is required for optimal production of hydrogen cyanide by some cystic fibrosis-adapted isolates. The enzyme is required for optimal production of pyocyanin, pyoverdine, and rhamnolipid by cystic fibrosis-adapted and non-cystic fibrosis-adapted isolates of Pseudomonas aeruginosa. In addition, the enzyme is required for optimal production of alginate, biofilm formation, and virulence of a cystic fibrosis-adapted isolated of Pseudomonas aeruginosa); Pseudomonas aeruginosa [Oliver 2013]

Expression:
- up-regulated (expression of dauBAR is specifically induced by exogenous D-arginine and D-lysine); Pseudomonas aeruginosa [Li 2009a]
- up-regulated (highly up-regulated by L-Ala and D-Ala, followed by L-Val, L-Trp, L-Ser, L-Thr, L-Lys, Gly, L-Cys and several L-amino acids. Expression requires a transcriptional regulator, DadR); Pseudomonas aeruginosa [He 2011]

Localisation:
- cytoplasm; Pseudomonas aeruginosa [He 2011]

Source tissue:
- cell culture (one methylene blue specific, one 2,6-dichlorophenolindophenol specific enzyme, the methylene blue specific enzyme is only detectable in D-tryptophan grown cells); Pseudomonas fluorescens [Tsukada 1971, Tsukada 1966]

Variants:
- A46G (mutation in loop L1. Probability of being in open conformation is higher than that of wild-type, yielding an increased level of solvent exposure of the active site. The flavin fluorescence intensity is about 2fold higher than in wild-type. Loop L1 is important for substrate capture and catalysis); Pseudomonas aeruginosa [Ouedraogo 2017a]
- E87L (kcat/Km pH-profile of the E87L mutant indicates only a single unprotonated group is required for maximal activity with D-arginine. E87 is the unprotonated group on the enzyme that binds cationic substrates); Pseudomonas aeruginosa [Ball 2015]
- H48F (residue H48 is not responsible for the observed pKa value); Pseudomonas aeruginosa [Ball 2015]
- S45A (mutation in loop L1. Probability of being in open conformation is higher than that of wild-type, yielding an increased level of solvent exposure of the active site. The flavin fluorescence intensity is about 2fold higher than in wild-type. Loop L1 is important for substrate capture and catalysis); Pseudomonas aeruginosa [Ouedraogo 2017a]
- Y249F (mutant protein shows both an active yellow FAD (Y249F-y) and an inactive chemically modified green 6-hydroxy-FAD cofactor. Variants show no differences in the overall protein structure and fold. Variant Y249F-y displays an alternative conformation for some active site residues and the flavin cofactor. Y249F-y with FAD samples a metastable conformational state, not available to the wild-type enzyme. The alternate conformation in the Y249F-y enzyme is responsible for the higher spin density at the C6 atom of flavin, consistent with the formation of 6-hydroxy-FAD); Pseudomonas aeruginosa [Iyer 2021]
- Y249F (steady-state kinetic parameters similar to those of the wild-type enzyme. Rate constants for flavin reduction (kred) with D-leucine are 3fold smaller than the wild-type value with similar pKa values for an unprotonated group of about 10.0. Cleavage of the substrate NH and CH bonds in the enzyme variant occurs in synchronous fashion, which can be reconciled with a hydride transfer mechanism); Pseudomonas aeruginosa [Gannavaram 2014]
- Y53F (steady-state kinetic parameters similar to those of the wild-type enzyme. Rate constants for flavin reduction (kred) with D-leucineare 3fold smaller than the wild-type value with similar pKa values for an unprotonated group of about 10.0. Cleavage of the substrate NH and CH bonds in the enzyme variant occurs in synchronous fashion, which can be reconciled with a hydride transfer mechanism); Pseudomonas aeruginosa [Gannavaram 2014]

Subunits:
- x * 44000, SDS-PAGE; Helicobacter pylori [Tanigawa 2010]
- x * 46040, calculated from amino acid sequence; Helicobacter pylori [Tanigawa 2010]

Molecular weight:
- 44000 Da (SDS-PAGE); Helicobacter pylori NCTC 11637 = CCUG 17874 = ATCC 43504 [Ye 2009]
- 44000 Da (x * 44000, SDS-PAGE); Helicobacter pylori [Tanigawa 2010]
- 46040 Da (x * 46040, calculated from amino acid sequence); Helicobacter pylori [Tanigawa 2010]

pH optimum:
- 10.5 (pH-optimum for D-leucine synthesisin glycine-KOH buffer); Ureibacillus thermosphaericus [Akita 2014]
- 7-8 (both methylene blue and 2,6-dichlorophenolindophenol specific enzymes); Pseudomonas fluorescens [Tsukada 1971]
- 8; Helicobacter pylori [Tanigawa 2010]
- 8 (optimal pH and assay at); Helicobacter pylori NCTC 11637 = CCUG 17874 = ATCC 43504 [Ye 2009]
- 8.7 (assay at); Pseudomonas aeruginosa [Li 2009a, He 2011]

Temperature optimum:
- 37 °C; Helicobacter pylori [Tanigawa 2010]
- 37 °C (assay at); Pseudomonas aeruginosa [Li 2009a, He 2011]
- 37 °C (optimal temperature and assay at); Helicobacter pylori NCTC 11637 = CCUG 17874 = ATCC 43504 [Ye 2009]
- 65 °C (temperature optimum for D-leucine synthesis); Ureibacillus thermosphaericus [Akita 2014]

Stability:
- very unstable; Pseudomonas fluorescens [Tsukada 1971]

Crystal structure:
- in complex with D-leucine, to 1.07 A resolution. Structure reveals a covalent N(5) flavin adduct, instead of the expected iminoleucine product in the active site. This acyl adduct can be reproduced by photoreduction of the enzyme in the presence of 4-methyl-2-oxopentanoic acid (ketoleucine); Pseudomonas aeruginosa [Fu 2011]
- in complex with iminoarginine, to 1.06 A resolution, and in complex with iminohistidine, to 1.3 A resolution. The structure comprises an unliganded conformation and a product-bound conformation. The active site is partially occupied with iminoarginine product that interacts with Tyr53 in the minor conformation of a surface loop. The guanidinium side chain of iminoarginine forms a hydrogen bond interaction with the hydroxyl of Thr50 and an ionic interaction with Glu87. In complex with iminohistidine, two alternate conformations are observed for iminohistidine where the imidazole groups form hydrogen bond interactions with the side chains of His48 and Thr50 and either Glu87 or Gln336. The different interactions and very distinct binding modes observed for iminoarginine and iminohistidine are consistent with the 1000fold difference in kcat/Km values for D-arginine and D-histidine; Pseudomonas aeruginosa [Fu 2010]
- structure without added D-amino acids, to 1.06 A resolution, and in presence of D-arginine and D-histidine; Pseudomonas aeruginosa [Ouedraogo 2017b]

Cloning:
- expressed as a His-tagged fusion protein; Pseudomonas aeruginosa [Li 2009a]
- expressed in Escherichia coli BL21(DE3) cells; Helicobacter pylori [Tanigawa 2010]
- expressed in Escherichia coli DH10B cells; Pseudomonas aeruginosa [Oliver 2013]
- expressed in Escherichia coli Rosetta (DE3) cells; Ureibacillus thermosphaericus [Akita 2014]
- overexpression in Escherichia coli; Pseudomonas aeruginosa [He 2011]
- recombinantly expressed in Escherichia coli; Helicobacter pylori NCTC 11637 = CCUG 17874 = ATCC 43504 [Ye 2009]

Purification:
- DEAE-Toyopearl column chromatography; Helicobacter pylori [Tanigawa 2010]
- hexahistidine-tagged DadA; Pseudomonas aeruginosa [He 2011]
- near homogeneity, two enzymes with different acceptor specificities, fractionation and chromatography techniques; Pseudomonas fluorescens [Tsukada 1971]
- Sepharose column chromatography, and gel filtration; Ureibacillus thermosphaericus [Akita 2014]
- using a DEAE-Toyopearl column; Helicobacter pylori NCTC 11637 = CCUG 17874 = ATCC 43504 [Ye 2009]

Names used:
- D-alanine dehydrogenase; Escherichia coli [Bardaweel 2011]
- D-amino acid dehydrogenase; Helicobacter pylori, Helicobacter pylori NCTC 11637 = CCUG 17874 = ATCC 43504, Pseudomonas aeruginosa, Ureibacillus thermosphaericus [Tanigawa 2010, Ye 2009, Li 2009a, Akita 2014, Oliver 2013]
- D-amino acid dehydrogenase DadA; Pseudomonas aeruginosa [He 2011]
- DAADH; Ureibacillus thermosphaericus [Akita 2014]
- DAD; Helicobacter pylori [Tanigawa 2010]
- DadA; Helicobacter pylori, Helicobacter pylori NCTC 11637 = CCUG 17874 = ATCC 43504, Pseudomonas aeruginosa, Escherichia coli [Tanigawa 2010, Ye 2009, Oliver 2013, Bardaweel 2011]
- DADH; Pseudomonas aeruginosa [Fu 2011, Ouedraogo 2017b]
- DauA; Pseudomonas aeruginosa [Li 2009b, Hodge-Hanson 2017]
- DauA (encoded by the dauBAR operon); Pseudomonas aeruginosa [Li 2009a]
- NADP+-dependent D-amino acid dehydrogenase; Ureibacillus thermosphaericus [Akita 2014]

References:
[Tsukada 1971] Tsukada, K. D-Amino acid dehydrogenase (Pseudomonas fluorescens) (1971), Methods Enzymol., 17B, 623-624.
[Tsukada 1966] Tsukada, K. D-Amino acid dehydrogenases of Pseudomonas fluorescens (1966), J. Biol. Chem., 241, 4522-4528.
[Tanigawa 2010] Tanigawa, M.; Shinohara, T.; Saito, M.; Nishimura, K.; Hasegawa, Y.; Wakabayashi, S.; Ishizuka, M.; Nagata, Y.D D-Amino acid dehydrogenase from Helicobacter pylori NCTC 11637 (2010), Amino Acids, 38, 247-255.
[Ye 2009] Ye, W.; Huo, G.; Chen, J.; Liu, F.; Yin, J.; Yang, L.; Ma, X. Heterologous expression of the Bacillus subtilis (natto) alanine dehydrogenase in Escherichia coli and Lactococcus lactis (2009), Microbiol. Res., 165, 268-275.
[Li 2009a] Li, C.; Yao, X.; Lu, C.D. Regulation of the dauBAR Operon and Characterization of D-Amino Acid Dehydrogenase DauA in Arginine and Lysine Catabolism of Pseudomonas aeruginosa PAO1 (2009), Microbiology, 156, 60-71.
[Li 2009b] Li, C.; Lu, C.D. Arginine racemization by coupled catabolic and anabolic dehydrogenases (2009), Proc. Natl. Acad. Sci. USA, 106, 906-911.
[Akita 2014] Akita, H.; Suzuki, H.; Doi, K.; Ohshima, T. Efficient synthesis of D-branched-chain amino acids and their labeled compounds with stable isotopes using D-amino acid dehydrogenase (2014), Appl. Microbiol. Biotechnol., 98, 1135-1143.
[Oliver 2013] Oliver, K.E.; Silo-Suh, L. Impact of D-amino acid dehydrogenase on virulence factor production by a Pseudomonas aeruginosa (2013), Can. J. Microbiol., 59, 598-603.
[Bardaweel 2011] Bardaweel, S.; Ghosh, B.; Chou, T.F.; Sadowsky, M.J.; Wagner, C.R. E. coli histidine triad nucleotide binding protein 1 (ecHinT) is a catalytic regulator of D-alanine dehydrogenase (DadA) activity in vivo (2011), PLoS ONE, 6, e20897.
[Ball 2015] Ball, J.; Bui, Q.V.; Gannavaram, S.; Gadda, G. Importance of glutamate 87 and the substrate alpha-amine for the reaction catalyzed by D-arginine dehydrogenase (2015), Arch. Biochem. Biophys., 568, 56-63.
[Fu 2010] Fu, G.; Yuan, H.; Li, C.; Lu, C.D.; Gadda, G.; Weber, I.T. Conformational changes and substrate recognition in Pseudomonas aeruginosa D-arginine dehydrogenase (2010), Biochemistry, 49, 8535-8545.
[Yuan 2010] Yuan, H.; Fu, G.; Brooks, P.T.; Weber, I.; Gadda, G. Steady-state kinetic mechanism and reductive half-reaction of D-arginine dehydrogenase from Pseudomonas aeruginosa (2010), Biochemistry, 49, 9542-9550.
[Fu 2011] Fu, G.; Yuan, H.; Wang, S.; Gadda, G.; Weber, I.T. Atomic-resolution structure of an N5 flavin adduct in D-arginine dehydrogenase (2011), Biochemistry, 50, 6292-6294.
[Gannavaram 2014] Gannavaram, S.; Sirin, S.; Sherman, W.; Gadda, G. Mechanistic and computational studies of the reductive half-reaction of tyrosine to phenylalanine active site variants of D-arginine dehydrogenase (2014), Biochemistry, 53, 6574-6583.
[Ouedraogo 2017a] Ouedraogo, D.; Souffrant, M.; Vasquez, S.; Hamelberg, D.; Gadda, G. Importance of loop L1 dynamics for substrate capture and catalysis in Pseudomonas aeruginosa D-arginine dehydrogenase (2017), Biochemistry, 56, 2477-2487.
[He 2011] He, W.; Li, C.; Lu, C.-D. Regulation and characterization of the dadRAX locus for D-amino acid catabolism in Pseudomonas aeruginosa PAO1 (2011), J. Bacteriol., 193, 2107-2115 .
[Hodge-Hanson 2017] Hodge-Hanson, K.M.; Downs, D.M. Members of the Rid protein family have broad imine deaminase activity and can accelerate the Pseudomonas aeruginosa D-arginine dehydrogenase (DauA) reaction in vitro (2017), PLoS ONE, 12, e0185544 .
[Ouedraogo 2017b] Ouedraogo, D.; Ball, J.; Iyer, A.; Reis, R.A.G.; Vodovoz, M.; Gadda, G. Amine oxidation by D-arginine dehydrogenase in Pseudomonas aeruginosa (2017), Arch. Biochem. Biophys., 632, 192-201 .
[Iyer 2021] Iyer, A.; Reis, R.A.G.; Gannavaram, S.; Momin, M.; Spring-Connell, A.M.; Orozco-Gonzalez, Y.; Agniswamy, J.; Hamelberg, D.; Weber, I.T.; Gozem, S.; Wang, S.; Germann, M.W.; Gadda, G. A single-point mutation in D-arginine dehydrogenase unlocks a transient conformational state resulting in altered cofactor reactivity (2021), Biochemistry, 60, 711-724 .